Biosynthesis of PIM and SPM from AA
Atlas of Inflammation Resolution. Organism: Homo sapiens.

Steps:
- PGH2 [biosynthesisofprostaglandins,thromboxanes,leukotrieneandlipoxinsfromarachidonicacid] => TXA2 [biosynthesisofprostaglandins,thromboxanes,leukotrieneandlipoxinsfromarachidonicacid] (catalysed by TBXAS1 [biosynthesisofprostaglandins,thromboxanes,leukotrieneandlipoxinsfromarachidonicacid]; PMID 11465543, 7925341)
- TXA2 [biosynthesisofprostaglandins,thromboxanes,leukotrieneandlipoxinsfromarachidonicacid] => TXB2 [biosynthesisofprostaglandins,thromboxanes,leukotrieneandlipoxinsfromarachidonicacid] (PMID 1059088, 11297515)
- AA [biosynthesisofprostaglandins,thromboxanes,leukotrieneandlipoxinsfromarachidonicacid] => 5S-HpETE [biosynthesisofprostaglandins,thromboxanes,leukotrieneandlipoxinsfromarachidonicacid] (catalysed by ALOX5 [biosynthesisofprostaglandins,thromboxanes,leukotrieneandlipoxinsfromarachidonicacid]; PMID 3006030, 3118366, 3164719)
- AA [biosynthesisofprostaglandins,thromboxanes,leukotrieneandlipoxinsfromarachidonicacid] => 12S-HpETE [biosynthesisofprostaglandins,thromboxanes,leukotrieneandlipoxinsfromarachidonicacid] (catalysed by ALOX12 [biosynthesisofprostaglandins,thromboxanes,leukotrieneandlipoxinsfromarachidonicacid]; PMID 2377602, 2217179)
- AA [biosynthesisofprostaglandins,thromboxanes,leukotrieneandlipoxinsfromarachidonicacid] => 15S-HpETE [biosynthesisofprostaglandins,thromboxanes,leukotrieneandlipoxinsfromarachidonicacid] (catalysed by ALOX15 [biosynthesisofprostaglandins,thromboxanes,leukotrieneandlipoxinsfromarachidonicacid]; PMID 1662607, 18570379, 8334154, 11839751, 17662651)
- AA [biosynthesisofprostaglandins,thromboxanes,leukotrieneandlipoxinsfromarachidonicacid] => 15R-HpETE [biosynthesisofprostaglandins,thromboxanes,leukotrieneandlipoxinsfromarachidonicacid] (catalysed by acPTGS2 {acetylated} [biosynthesisofprostaglandins,thromboxanes,leukotrieneandlipoxinsfromarachidonicacid])
- AA [biosynthesisofprostaglandins,thromboxanes,leukotrieneandlipoxinsfromarachidonicacid] => PGG2 [biosynthesisofprostaglandins,thromboxanes,leukotrieneandlipoxinsfromarachidonicacid] (catalysed by PTGS2 [biosynthesisofprostaglandins,thromboxanes,leukotrieneandlipoxinsfromarachidonicacid], PTGS1 [biosynthesisofprostaglandins,thromboxanes,leukotrieneandlipoxinsfromarachidonicacid]; PMID 4521806, 4776443)
- 5S-HpETE [biosynthesisofprostaglandins,thromboxanes,leukotrieneandlipoxinsfromarachidonicacid] => 5S-HETE [biosynthesisofprostaglandins,thromboxanes,leukotrieneandlipoxinsfromarachidonicacid] (catalysed by Selenoproteins (GPX1, GPx2, GPX4) [biosynthesisofprostaglandins,thromboxanes,leukotrieneandlipoxinsfromarachidonicacid]; PMID 10549853, 11115402, 6816802, 8428933)
- 5S-HpETE [biosynthesisofprostaglandins,thromboxanes,leukotrieneandlipoxinsfromarachidonicacid] => LTA4 [biosynthesisofprostaglandins,thromboxanes,leukotrieneandlipoxinsfromarachidonicacid] (catalysed by ALOX5 [biosynthesisofprostaglandins,thromboxanes,leukotrieneandlipoxinsfromarachidonicacid]; PMID 3006030)
- 5S-HETE [biosynthesisofprostaglandins,thromboxanes,leukotrieneandlipoxinsfromarachidonicacid] => 5-oxoETE [biosynthesisofprostaglandins,thromboxanes,leukotrieneandlipoxinsfromarachidonicacid] (catalysed by 5HEDH [biosynthesisofprostaglandins,thromboxanes,leukotrieneandlipoxinsfromarachidonicacid]; PMID 1236548)
- LTA4 [biosynthesisofprostaglandins,thromboxanes,leukotrieneandlipoxinsfromarachidonicacid] => LTC4 [biosynthesisofprostaglandins,thromboxanes,leukotrieneandlipoxinsfromarachidonicacid] (catalysed by LTC4S [biosynthesisofprostaglandins,thromboxanes,leukotrieneandlipoxinsfromarachidonicacid]; PMID 8052639, 7937884)
- LTA4 [biosynthesisofprostaglandins,thromboxanes,leukotrieneandlipoxinsfromarachidonicacid] => LTB4 [biosynthesisofprostaglandins,thromboxanes,leukotrieneandlipoxinsfromarachidonicacid] (catalysed by LTA4H [biosynthesisofprostaglandins,thromboxanes,leukotrieneandlipoxinsfromarachidonicacid]; PMID 2995393, 6490615)
- LTC4 [biosynthesisofprostaglandins,thromboxanes,leukotrieneandlipoxinsfromarachidonicacid] => LTC4 (catalysed by ABCC1 [biosynthesisofprostaglandins,thromboxanes,leukotrieneandlipoxinsfromarachidonicacid]; PMID 10064732, 2753893)
- LTC4 => LTD4 (catalysed by GGT (GGT1, GGT5) [biosynthesisofprostaglandins,thromboxanes,leukotrieneandlipoxinsfromarachidonicacid]; PMID 21447318, 6122208)
- LTD4 => LTE4 (catalysed by dipeptidase (DPEP1, DPEP2) [biosynthesisofprostaglandins,thromboxanes,leukotrieneandlipoxinsfromarachidonicacid]; PMID 3563417, 6293969, 2768222)
- LTB4 [biosynthesisofprostaglandins,thromboxanes,leukotrieneandlipoxinsfromarachidonicacid] => 20-OH-LTB4 [biosynthesisofprostaglandins,thromboxanes,leukotrieneandlipoxinsfromarachidonicacid] (catalysed by CYP4 (CYP4F2, CYP4F3) [biosynthesisofprostaglandins,thromboxanes,leukotrieneandlipoxinsfromarachidonicacid]; PMID 9539102, 9799565)
- 20-OH-LTB4 [biosynthesisofprostaglandins,thromboxanes,leukotrieneandlipoxinsfromarachidonicacid] => 20-CHO-LTB4 [biosynthesisofprostaglandins,thromboxanes,leukotrieneandlipoxinsfromarachidonicacid] (catalysed by CYP4 (CYP4F2, CYP4F3) [biosynthesisofprostaglandins,thromboxanes,leukotrieneandlipoxinsfromarachidonicacid]; PMID 2836406)
- 20-CHO-LTB4 [biosynthesisofprostaglandins,thromboxanes,leukotrieneandlipoxinsfromarachidonicacid] => 20-COOH-LTB4 [biosynthesisofprostaglandins,thromboxanes,leukotrieneandlipoxinsfromarachidonicacid] (catalysed by ALDH [biosynthesisofprostaglandins,thromboxanes,leukotrieneandlipoxinsfromarachidonicacid], CYP4 (CYP4F2, CYP4F3) [biosynthesisofprostaglandins,thromboxanes,leukotrieneandlipoxinsfromarachidonicacid]; PMID 2836406, 2549038)
- 20-COOH-LTB4 [biosynthesisofprostaglandins,thromboxanes,leukotrieneandlipoxinsfromarachidonicacid] => 18-COOH-LTB4 [biosynthesisofprostaglandins,thromboxanes,leukotrieneandlipoxinsfromarachidonicacid] (PMID 12709426, 9862787)
- 12S-HpETE [biosynthesisofprostaglandins,thromboxanes,leukotrieneandlipoxinsfromarachidonicacid] => 12S-HETE [biosynthesisofprostaglandins,thromboxanes,leukotrieneandlipoxinsfromarachidonicacid] (catalysed by Selenoproteins (GPX1, GPx2, GPX4) [biosynthesisofprostaglandins,thromboxanes,leukotrieneandlipoxinsfromarachidonicacid]; PMID 11115402, 10549853, 6816802, 8428933)
- 15S-HpETE [biosynthesisofprostaglandins,thromboxanes,leukotrieneandlipoxinsfromarachidonicacid] => 15S-HETE [biosynthesisofprostaglandins,thromboxanes,leukotrieneandlipoxinsfromarachidonicacid] (catalysed by Selenoproteins (GPX1, GPx2, GPX4) [biosynthesisofprostaglandins,thromboxanes,leukotrieneandlipoxinsfromarachidonicacid]; PMID 2501828)
- 15S-HETE [biosynthesisofprostaglandins,thromboxanes,leukotrieneandlipoxinsfromarachidonicacid] => 15S-hydroxy 5(6)-epoxytetraene [biosynthesisofprostaglandins,thromboxanes,leukotrieneandlipoxinsfromarachidonicacid] (catalysed by ALOX5 [biosynthesisofprostaglandins,thromboxanes,leukotrieneandlipoxinsfromarachidonicacid]; PMID 6089195, 3979953, 3770188)
- 15S-hydroxy 5(6)-epoxytetraene [biosynthesisofprostaglandins,thromboxanes,leukotrieneandlipoxinsfromarachidonicacid] => LXA4 [biosynthesisofprostaglandins,thromboxanes,leukotrieneandlipoxinsfromarachidonicacid] (PMID 6422933, 6089195)
- 15S-hydroxy 5(6)-epoxytetraene [biosynthesisofprostaglandins,thromboxanes,leukotrieneandlipoxinsfromarachidonicacid] => LXB4 [biosynthesisofprostaglandins,thromboxanes,leukotrieneandlipoxinsfromarachidonicacid]
- 15R-HpETE [biosynthesisofprostaglandins,thromboxanes,leukotrieneandlipoxinsfromarachidonicacid] => 15R-hydroxy 5(6)-epoxytetraene [biosynthesisofprostaglandins,thromboxanes,leukotrieneandlipoxinsfromarachidonicacid]
- 15R-hydroxy 5(6)-epoxytetraene [biosynthesisofprostaglandins,thromboxanes,leukotrieneandlipoxinsfromarachidonicacid] => AT-LXA4 [biosynthesisofprostaglandins,thromboxanes,leukotrieneandlipoxinsfromarachidonicacid]
- 15R-hydroxy 5(6)-epoxytetraene [biosynthesisofprostaglandins,thromboxanes,leukotrieneandlipoxinsfromarachidonicacid] => AT-LXB4 [biosynthesisofprostaglandins,thromboxanes,leukotrieneandlipoxinsfromarachidonicacid]
- PGG2 [biosynthesisofprostaglandins,thromboxanes,leukotrieneandlipoxinsfromarachidonicacid] => PGH2 [biosynthesisofprostaglandins,thromboxanes,leukotrieneandlipoxinsfromarachidonicacid] (catalysed by PTGS2 [biosynthesisofprostaglandins,thromboxanes,leukotrieneandlipoxinsfromarachidonicacid], PTGS1 [biosynthesisofprostaglandins,thromboxanes,leukotrieneandlipoxinsfromarachidonicacid]; PMID 7947975, 9139685, 4514999, 1380156)
- PGH2 [biosynthesisofprostaglandins,thromboxanes,leukotrieneandlipoxinsfromarachidonicacid] => PGD2 [biosynthesisofprostaglandins,thromboxanes,leukotrieneandlipoxinsfromarachidonicacid] (catalysed by HPGDS [biosynthesisofprostaglandins,thromboxanes,leukotrieneandlipoxinsfromarachidonicacid])
- PGH2 [biosynthesisofprostaglandins,thromboxanes,leukotrieneandlipoxinsfromarachidonicacid] => PGE2 [biosynthesisofprostaglandins,thromboxanes,leukotrieneandlipoxinsfromarachidonicacid] (catalysed by PTGES [biosynthesisofprostaglandins,thromboxanes,leukotrieneandlipoxinsfromarachidonicacid]; PMID 18682561)
- PGH2 [biosynthesisofprostaglandins,thromboxanes,leukotrieneandlipoxinsfromarachidonicacid] => PGF2α [biosynthesisofprostaglandins,thromboxanes,leukotrieneandlipoxinsfromarachidonicacid] (catalysed by TXN:PRXL2B:AKR1C3 [cytosol]; PMID 20950588, 18006499)
- PGH2 [biosynthesisofprostaglandins,thromboxanes,leukotrieneandlipoxinsfromarachidonicacid] => PGI2 [biosynthesisofprostaglandins,thromboxanes,leukotrieneandlipoxinsfromarachidonicacid] (catalysed by PTGIS [biosynthesisofprostaglandins,thromboxanes,leukotrieneandlipoxinsfromarachidonicacid])
- PGD2 [biosynthesisofprostaglandins,thromboxanes,leukotrieneandlipoxinsfromarachidonicacid] => PGJ2 [biosynthesisofprostaglandins,thromboxanes,leukotrieneandlipoxinsfromarachidonicacid] (PMID 11301410)
- PGJ2 [biosynthesisofprostaglandins,thromboxanes,leukotrieneandlipoxinsfromarachidonicacid] => Δ12-PGJ2 [biosynthesisofprostaglandins,thromboxanes,leukotrieneandlipoxinsfromarachidonicacid] (PMID 11301410)
- Δ12-PGJ2 [biosynthesisofprostaglandins,thromboxanes,leukotrieneandlipoxinsfromarachidonicacid] => 15d-PGJ2 [biosynthesisofprostaglandins,thromboxanes,leukotrieneandlipoxinsfromarachidonicacid] (PMID 11301410)
- PGE2 [biosynthesisofprostaglandins,thromboxanes,leukotrieneandlipoxinsfromarachidonicacid] => PGA2 [biosynthesisofprostaglandins,thromboxanes,leukotrieneandlipoxinsfromarachidonicacid] (PMID 11301410, 5903731, 2717650)
- PGE2 [biosynthesisofprostaglandins,thromboxanes,leukotrieneandlipoxinsfromarachidonicacid] => PGF2α [biosynthesisofprostaglandins,thromboxanes,leukotrieneandlipoxinsfromarachidonicacid] (catalysed by CBR1 [biosynthesisofprostaglandins,thromboxanes,leukotrieneandlipoxinsfromarachidonicacid]; PMID 7005231, 18493841)
- PGI2 [biosynthesisofprostaglandins,thromboxanes,leukotrieneandlipoxinsfromarachidonicacid] => 6-Keto-PGF1α [biosynthesisofprostaglandins,thromboxanes,leukotrieneandlipoxinsfromarachidonicacid]
- PTGS2 [biosynthesisofprostaglandins,thromboxanes,leukotrieneandlipoxinsfromarachidonicacid] => acPTGS2 {acetylated} [biosynthesisofprostaglandins,thromboxanes,leukotrieneandlipoxinsfromarachidonicacid] (catalysed by Acetylsalicylate [biosynthesisofprostaglandins,thromboxanes,leukotrieneandlipoxinsfromarachidonicacid])
- Lipoxins (LXB4, LXA4, AT-LXB4, AT-LXA4) [biosynthesisofprostaglandins,thromboxanes,leukotrieneandlipoxinsfromarachidonicacid] activates lipoxin synthesis
- Leukotriene (LTB4, LTA4) [biosynthesisofprostaglandins,thromboxanes,leukotrieneandlipoxinsfromarachidonicacid] activates leukotriene synthesis
- Thromboxanes (TXB2) [biosynthesisofprostaglandins,thromboxanes,leukotrieneandlipoxinsfromarachidonicacid] activates thromboxan synthesis
- Prostaglandins (PGE2, PGD2, PGF2α, 6-Keto-PGF1α, PGA2, 15d-PGJ2, PGJ2, Δ12-PGJ2, PGI2) [biosynthesisofprostaglandins,thromboxanes,leukotrieneandlipoxinsfromarachidonicacid] activates prostaglandin synthesis

Genes: TXN, TBXAS1, AKR1C3, PRXL2B, CBR1, HPGDS, PTGS1, PTGS2, LTA4H, ALOX15, ALOX12, ABCC1, LTC4S, ALOX5, PTGES, PTGIS, GPX1, GPX2, GPX4, CYP4F2, CYP4F3, DPEP1, DPEP2, GGT1, GGT5

Small molecules and drugs: PGG2, AA, TXA2, Acetylsalicylate, 5-oxoETE, 5S-HETE, 15S-hydroxy 5(6)-epoxytetraene, 15S-HETE, 15S-HpETE, LTC4, 5S-HpETE, 12S-HETE, 12S-HpETE, 15R-hydroxy 5(6)-epoxytetraene, 15R-HpETE, 20-COOH-LTB4, 18-COOH-LTB4, 20-CHO-LTB4, 20-OH-LTB4, LXB4, LXA4, AT-LXB4, AT-LXA4, LTB4, LTA4, LTD4, LTE4, TXB2, PGH2, PGE2, PGD2, PGF2α, 6-Keto-PGF1α, PGA2, 15d-PGJ2, PGJ2, Δ12-PGJ2, PGI2

Outcomes and processes: lipoxin synthesis, prostaglandin synthesis, leukotriene synthesis, thromboxan synthesis